GPR171 (G protein-coupled receptor 171)
Signalling relations curated in SPIKE. Organism: Homo sapiens.

Member of: Rhodopsin-delta (family)